Type: chemical
Organism: Homo sapiens

Targets:
1. [this chemical] down-regulates the activity of NR3C2 by chemical inhibition. PMID 1493716

Regulator: drospirenone
Identifier: CHEBI:50838